hsa-miR-6858-3p
Mus musculus, miRTarBase

Content: experimentally tested microRNA to target interactions; genes are those of the organism named

Weak evidence from HITS-CLIP聽, PMID 24038734 (1):
- Plcg2 (phospholipase C, gamma 2)
